Dimethylthiambutene Action Pathway
Source: PathBank, through Pathway Commons. Organism: Homo sapiens.
Pathway Commons derived these pairs by rule from the database's reactions. Any PMIDs belong to those reactions, and may not test the pair.

Relations between its molecules:
- Each of ABCC8, KCND2, KCNE2, KCNH2, KCNIP2 catalyses a step that precedes the step catalysed by ATP1A1, ATP1A2, ATP1A3, ATP1A4, ATP1B1, ATP1B2, ATP1B3, FXYD2 [PMID 2430951, 2477373, 2559024, 2838329, 8798450, 8918259 and 64 more].
- ALG10B catalyses a step that precedes the step catalysed by ATP1A1, ATP1A2, ATP1A3, ATP1A4, ATP1B1, ATP1B2, ATP1B3, FXYD2.
- Each of ATP1A1, ATP1A2, ATP1A3, ATP1A4, ATP1B1, ATP1B2, ATP1B3, FXYD2 catalyses a step that precedes the step catalysed by CHRNA4, CHRNB2, SCN10A, SCN1B, SCN5A [PMID 1309946, 1325650, 2430951, 2477373, 2559024, 2838329 and 51 more]; SNTA1, SNTB1, SNTB2.
- Each of CHRNA4, CHRNB2 catalyses a step that precedes the step catalysed by ATP1A1, ATP1A2, ATP1A3, ATP1A4, ATP1B1, ATP1B2, ATP1B3, FXYD2 [PMID 1309946, 1325650, 2430951, 2477373, 2559024, 2838329 and 51 more].
- Each of ABCC8, KCND2, KCNE2, KCNH2, KCNIP2 controls transport of the chemical potassium(1+) [PMID 9023774, 9230439, 9452476, 9831708, 10025409, 10219239 and 51 more].
- ALG10B controls transport of the chemical potassium(1+).
- Each of CACNA1A, CACNB1, GRIN1, GRIN2A, ORAI1 controls transport of the chemical calcium(2+) [PMID 1309948, 2457808, 2844759, 5961668, 6218823, 8107964 and 49 more].
- Each of CACNA1C, CACNA2D2 controls transport of the chemical calcium(2+) [PMID 1309948, 2457808, 2844759, 5961668, 6218823, 7641683 and 63 more].
- Each of CACNA1G, CACNA1H, GRIN3A, KCNQ2, KCNQ3, KCNQ4, KCNQ5 controls transport of the chemical calcium(2+).
- Each of CHRNA4, CHRNB2 controls transport of the chemical sodium(1+) [PMID 1309946, 1325650, 7720699, 8626462, 8987816, 9037075 and 38 more]; potassium(1+); calcium(2+) [PMID 1309948, 2457808, 2844759, 5961668, 6218823, 8107964 and 49 more].
- Each of SCN10A, SCN1B, SCN5A controls transport of the chemical sodium(1+) [PMID 1309946, 1325650, 7720699, 8626462, 8987816, 9037075 and 38 more].
- Each of SNTA1, SNTB1, SNTB2 controls transport of the chemical sodium(1+).
- Found in complexes with one another: ATP1A1, ATP1A2, ATP1A3, ATP1A4, ATP1B1, ATP1B2, ATP1B3, FXYD2 [PMID 14681455, 18075585, 19542013, 21228272, 25772291, 35803952 and 1 more].
- Found in complexes with one another: CACNA1A, CACNA2D2, CACNB1.
- Found in complexes with one another: GRIN1, GRIN2A, GRIN3A [PMID 14681455, 18184566, 19793963, 22246434, 24386575, 25556790 and 1 more].
- Found in complexes with one another: CHRNA4, CHRNB2 [PMID 12202488].
- Found in complexes with one another: KCND2, KCNIP2 [PMID 11747815, 14681455].
- Found in complexes with one another: SCN10A, SCN1B.

Genes (36): ABCC8, ALG10B, ATP1A1, ATP1A2, ATP1A3, ATP1A4, ATP1B1, ATP1B2, ATP1B3, CACNA1A, CACNA1C, CACNA1G, CACNA1H, CACNA2D2, CACNB1, CHRNA4, CHRNB2, FXYD2, GRIN1, GRIN2A, GRIN3A, KCND2, KCNE2, KCNH2, KCNIP2, KCNQ2, KCNQ3, KCNQ4, KCNQ5, ORAI1, SCN10A, SCN1B, SCN5A, SNTA1, SNTB1, SNTB2
Small molecules (3): calcium(2+); potassium(1+); sodium(1+)